# L-methionine / D-methionine ABC transporter

Organism: Escherichia coli K-12

## Subunits
Methionine import ATP-binding protein MetN (metN, UniProt P30750), 2 copies, EC 3.6.3.-. Part of the ABC transporter complex MetNIQ involved in methionine import. Responsible for energy coupling to the transport system (Probable). It has also been shown to be involved in formyl-L-methionine transport.
D-methionine transport system permease protein metI (metI, UniProt P31547). Part of the binding-protein-dependent transport system for D-methionine and the toxic methionine analog alpha-methyl-methionine. Probably responsible for the translocation of the substrate across the membrane.
D-methionine-binding lipoprotein metQ (metQ, UniProt P28635). Inorganic ion transport and metabolism. This protein is a component of a D-methionine permease, a binding protein-dependent, ATP-driven transport system.

## Transport
L-Methionine [Periplasmic Space] + Adenosine triphosphate [Cytosol] + Water [Cytosol] => Adenosine diphosphate [Cytosol] + Phosphate [Cytosol] + Hydrogen Ion [Cytosol] + L-Methionine [Cytosol]; enzyme in Inner Membrane
L-Methionine [Extracellular Space] + Adenosine triphosphate [Periplasmic Space] + Water [Periplasmic Space] => Adenosine diphosphate [Periplasmic Space] + Pyrophosphate [Periplasmic Space] + Hydrogen Ion [Periplasmic Space] + L-Methionine [Periplasmic Space]; enzyme in Outer Membrane